EC 3.4.21.53: Endopeptidase La (BRENDA) (part 15 of 15)
Reaction: hydrolysis of proteins in presence of ATP

pH Optimum:
- 8 assay at; Homo sapiens [Ambro 2014]
- 8.5 assay at; Escherichia coli [Kudzhaev 2018]

References:
[Ambro 2014] Ambro, L.; Pevala, V.; Ondrovicova, G.; Bellova, J.; Kunova, N.; Kutejova, E.; Bauer, J. Mutations to a glycine loop in the catalytic site of human Lon changes its protease, peptidase and ATPase activities (2014), FEBS J., 281, 1784-1797.
[Kudzhaev 2018] Kudzhaev, A.; Dubovtseva, E.; Serova, O.; Andrianova, A.; Rotanova, T. Effect of the deletion of the (173-280) fragment of the inserted alpha-helical domain on the functional properties of ATP-dependent Lon protease from E. coli (2018), Russ. J. Bioorg. Chem., 44, 518-527 .